BioModels BIOMD0000000050: Martins2003_AmadoriDegradation

Organism: cellular organisms
Publication: PMID 12873422
Annotated as: GO:1901575

This a model from the article:
Kinetic modelling of Amadori N-(1-deoxy-D-fructos-1-yl)-glycine degradation pathways. Part II--kinetic analysis.
Martins SI, Van Boekel MA. Carbohydr Res2003 Jul;338(16):1665-78. 12873422,
Abstract:
A kinetic model for N-(1-deoxy-Image -fructos-1-yl)-glycine (DFG) thermal decomposition was proposed. Two temperatures (100 and 120 °C) and two pHs (5.5 and 6.8) were studied. The measured responses were DFG, 3-deoxyosone, 1-deoxyosone, methylglyoxal, acetic acid, formic acid, glucose, fructose, mannose and melanoidins. For each system the model parameters, the rate constants, were estimated by non-linear regression, via multiresponse modelling. The determinant criterion was used as the statistical fit criterion. Model discrimination was performed by both chemical insight and statistical tests (Posterior Probability and Akaike criterion). Kinetic analysis showed that at lower pH DFG 1,2-enolization is favoured whereas with increasing pH 2,3-enolization becomes a more relevant degradation pathway. The lower amount observed of 1-DG is related with its high reactivity. It was shown that acetic acid, a main degradation product from DFG, was mainly formed through 1-DG degradation. Also from the estimated parameters 3-DG was found to be the main precursor in carbohydrate fragments formation, responsible for colour formation. Some indication was given that as the reaction proceeded other compounds besides DFG become reactants themselves with the formation among others of methylglyoxal. The multiresponse kinetic analysis was shown to be both helpful in deriving relevant kinetic parameters as well as in obtaining insight into the reaction mechanism.
Model was intially tested in Jarnac.
The model was recently updated on 9th July 2010. The reference publication has reported two models M1 and M2, where the parameter values are given for conditions A) 100oC, pH5.5, B) 120oC, pH5.5, C) 100oC, pH6.8 and D) 120oC, pH6.8.
This model corresponds to the model M2 with condition 100oC, pH6.8
The model reproduces Figure 6 of the reference publication. The curation figure was recently added


Species
- DFG: initial 9
- E1: initial 0
- E2: initial 0
- Cn: initial 0; CHEBI:23008
- Gly: initial 0; CHEBI:15428; KEGG C00037
- _3DG: initial 0
- FA: initial 0; CHEBI:30751; KEGG C00058
- _1DG: initial 0
- AA: initial 0; CHEBI:15366; KEGG C00033
- Man: initial 0; CHEBI:14575; KEGG C00159
- Glu: initial 0; CHEBI:17234; KEGG C00293
- MG: initial 0; CHEBI:17158; KEGG C00546
- Mel: initial 0
- Fru: initial 0; CHEBI:28757; KEGG C01496

Reactions
1. v1: DFG => E1
   rate = k1 * DFG
   with k1 = 0.0057
2. v2: DFG => E2
   rate = k2 * DFG
   with k2 = 0.0156
3. v3: DFG => Gly + Cn
   rate = k3 * DFG
   with k3 = 0.0155
4. v4: E1 => Gly + _3DG
   rate = k4 * E1
   with k4 = 0.0794
5. v5: _3DG => Cn
   rate = k5 * _3DG
   with k5 = 0.0907
6. v6: _3DG => FA
   rate = k6 * _3DG
   with k6 = 0.0274
7. v7: E2 => Gly + _1DG
   rate = k7 * E2
   with k7 = 0.2125
8. v8: _1DG => Cn
   rate = k8 * _1DG
   with k8 = 0
9. v9: _1DG => AA
   rate = k9 * _1DG
   with k9 = 1.9085
10. v10: E1 => Gly + Man
   rate = k10 * E1
   with k10 = 0.0707
11. v11: E1 => Gly + Glu
   rate = k11 * E1
   with k11 = 0.1131
12. v12: Man => Glu
   rate = k12 * Man
   with k12 = 0.0008
13. v13: Glu => _3DG
   rate = k13 * Glu
   with k13 = 0.0022
14. v14: Gly + Cn => Mel
   rate = k14 * Cn * Gly
   with k14 = 0.0034
15. v15: Cn => AA + FA + MG
   rate = k15 * Cn
   with k15 = 0.0159
16. v16: E2 => Gly + Fru
   rate = k16 * E2
   with k16 = 0.0134